D-Glyceraldehyde 3-phosphate
KEGG compound C00118
Also called: (2R)-2-Hydroxy-3-(phosphonooxy)-propanal; Glyceraldehyde 3-phosphate

Properties
Formula: C3H7O6P
Exact mass: 169.9980
Mol weight: 170.06

Reactions
sn-Glycerol 3-phosphate + NADP+ <=> D-Glyceraldehyde 3-phosphate + NADPH + H+ (R00845, EC 1.1.1.177)
D-Glyceraldehyde 3-phosphate <=> Glycerone phosphate (R01015, EC 5.3.1.1)
D-Glyceraldehyde 3-phosphate + NADP+ + H2O <=> 3-Phospho-D-glycerate + NADPH + H+ (R01058, EC 1.2.1.9, 1.2.1.90)
ATP + D-Glyceraldehyde <=> ADP + D-Glyceraldehyde 3-phosphate (R01059, EC 2.7.1.28)
D-Glyceraldehyde 3-phosphate + Orthophosphate + NAD+ <=> 3-Phospho-D-glyceroyl phosphate + NADH + H+ (R01061, EC 1.2.1.12, 1.2.1.59)
D-Glyceraldehyde 3-phosphate + Orthophosphate + NADP+ <=> 3-Phospho-D-glyceroyl phosphate + NADPH + H+ (R01063, EC 1.2.1.13, 1.2.1.59)
2-Dehydro-3-deoxy-6-phospho-D-galactonate <=> Pyruvate + D-Glyceraldehyde 3-phosphate (R01064, EC 4.1.2.21, 4.1.2.55)
2-Deoxy-D-ribose 5-phosphate <=> D-Glyceraldehyde 3-phosphate + Acetaldehyde (R01066, EC 4.1.2.4)
D-Fructose 6-phosphate + D-Glyceraldehyde 3-phosphate <=> D-Erythrose 4-phosphate + D-Xylulose 5-phosphate (R01067, EC 2.2.1.1)
D-Fructose 1,6-bisphosphate <=> Glycerone phosphate + D-Glyceraldehyde 3-phosphate (R01068, EC 4.1.2.13)
D-Tagatose 1,6-bisphosphate <=> Glycerone phosphate + D-Glyceraldehyde 3-phosphate (R01069, EC 4.1.2.40)
beta-D-Fructose 1,6-bisphosphate <=> Glycerone phosphate + D-Glyceraldehyde 3-phosphate (R01070, EC 4.1.2.13)
D-Xylulose 5-phosphate + Formaldehyde <=> D-Glyceraldehyde 3-phosphate + Glycerone (R01440, EC 2.2.1.3)
D-Xylulose 5-phosphate + Orthophosphate <=> Acetyl phosphate + D-Glyceraldehyde 3-phosphate + H2O (R01621, EC 4.1.2.9)
Sedoheptulose 7-phosphate + D-Glyceraldehyde 3-phosphate <=> D-Ribose 5-phosphate + D-Xylulose 5-phosphate (R01641, EC 2.2.1.1)
Sedoheptulose 7-phosphate + D-Glyceraldehyde 3-phosphate <=> D-Erythrose 4-phosphate + beta-D-Fructose 6-phosphate (R01827, EC 2.2.1.2)
beta-D-Fructose 6-phosphate + D-Glyceraldehyde 3-phosphate <=> D-Erythrose 4-phosphate + D-Xylulose 5-phosphate (R01830, EC 2.2.1.1)
Indoleglycerol phosphate <=> Indole + D-Glyceraldehyde 3-phosphate (R02340, EC 4.1.2.8, 4.2.1.20)
D-Glyceraldehyde 3-phosphate + Pyruvate <=> 5-(2-Hydroxyethyl)-4-methylthiazole (R02721)
L-Serine + Indoleglycerol phosphate <=> L-Tryptophan + D-Glyceraldehyde 3-phosphate + H2O (R02722, EC 4.2.1.20)
D-Glyceraldehyde 3-phosphate + L-Arginine <=> L-N2-(2-Carboxyethyl)arginine + Orthophosphate (R05465, EC 2.5.1.66)
2-Dehydro-3-deoxy-6-phospho-D-gluconate <=> D-Glyceraldehyde 3-phosphate + Pyruvate (R05605, EC 4.1.2.14, 4.1.2.55)
Pyruvate + D-Glyceraldehyde 3-phosphate <=> 1-Deoxy-D-xylulose 5-phosphate + CO2 (R05636, EC 2.2.1.7)
D-Xylulose 5-phosphate + Thiamin diphosphate <=> alpha,beta-Dihydroxyethyl-TPP + D-Glyceraldehyde 3-phosphate (R06861, EC 2.2.1.1, 2.2.1.3)
D-Glyceraldehyde 3-phosphate + H2O + 2 Oxidized ferredoxin <=> 3-Phospho-D-glycerate + 2 H+ + 2 Reduced ferredoxin (R07159, EC 1.2.7.6)
D-Glyceraldehyde 3-phosphate + D-Ribulose 5-phosphate + L-Glutamine <=> Pyridoxal phosphate + L-Glutamate + Orthophosphate + 3 H2O (R07456, EC 4.3.3.6)
Sedoheptulose 7-phosphate + D-Glyceraldehyde 3-phosphate <=> D-Erythrose 4-phosphate + D-Fructose 6-phosphate (R08575, EC 2.2.1.2)
Methylglyoxal + D-Fructose 1,6-bisphosphate <=> D-Glyceraldehyde 3-phosphate + 6-Deoxy-5-ketofructose 1-phosphate (R10049, EC 2.2.1.11)
D-Ribose 5-phosphate + D-Glyceraldehyde 3-phosphate + Ammonia <=> Pyridoxal phosphate + 4 H2O + Orthophosphate (R10088, EC 4.3.3.6)
D-Ribose 5-phosphate + D-Glyceraldehyde 3-phosphate + L-Glutamine <=> Pyridoxal phosphate + L-Glutamate + 3 H2O + Orthophosphate (R10089, EC 4.3.3.6)
Geranylgeranyl diphosphate + Indoleglycerol phosphate <=> 3-Geranylgeranylindole + D-Glyceraldehyde 3-phosphate + Diphosphate (R10349)
D-Glyceraldehyde 3-phosphate + NAD+ + H2O <=> 3-Phospho-D-glycerate + NADH + H+ (R10860, EC 1.2.1.90)
(5-Formylfuran-3-yl)methyl phosphate + Orthophosphate + 2 H2O <=> 2 D-Glyceraldehyde 3-phosphate (R10935, EC 4.2.3.153)
Apulose 4-phosphate + D-Glyceraldehyde 3-phosphate <=> D-Xylulose 5-phosphate + Glycerone phosphate (R12668, EC 2.2.1.13)
6-Deoxy-6-sulfo-D-fructose + D-Glyceraldehyde 3-phosphate <=> (2S)-3-Sulfolactaldehyde + beta-D-Fructose 6-phosphate (R12731, EC 2.2.1.14)
D-Glyceraldehyde 3-phosphate + Arsenate ion + NAD+ <=> 1-Arsono-3-phospho-D-glycerate + NADH (R12785, EC 1.2.1.107)
6-Deoxy-6-sulfo-D-fructose + D-Glyceraldehyde 3-phosphate <=> D-Xylulose 5-phosphate + 4-Deoxy-4-sulfo-D-erythrose (R13000, EC 2.2.1.15)
4-Deoxy-4-sulfo-D-erythrulose + D-Glyceraldehyde 3-phosphate <=> D-Xylulose 5-phosphate + Sulfoacetaldehyde (R13001, EC 2.2.1.15)
9 ATP + 6 NADPH + 3 CO2 + 5 H2O + 6 H+ <=> 9 ADP + 6 NADP+ + D-Glyceraldehyde 3-phosphate + 8 Orthophosphate (R13205)
D-Xylulose 5-phosphate + Acyl-carrier protein + Enzyme N6-(lipoyl)lysine <=> D-Glyceraldehyde 3-phosphate + Glycolyl-[acp] + [Protein]-N6-[(R)-dihydrolipoyl]-L-lysine (R13512, EC 2.3.1.330)
D-Xylulose 5-phosphate + Enzyme N6-(lipoyl)lysine <=> D-Glyceraldehyde 3-phosphate + [Lipoyl-carrier protein]-N6-[glycolyl-(R)-dihydrolipoyl]-L-lysine (R13513, EC 2.3.1.330)

Pathways
Glycolysis / Gluconeogenesis (map00010)
Pentose phosphate pathway (map00030)
Fructose and mannose metabolism (map00051)
Galactose metabolism (map00052)
Clavulanic acid biosynthesis (map00331)
Inositol phosphate metabolism (map00562)
Methane metabolism (map00680)
Carbon fixation in photosynthetic organisms (map00710)
Thiamine metabolism (map00730)
Vitamin B6 metabolism (map00750)
Terpenoid backbone biosynthesis (map00900)
Biosynthesis of plant secondary metabolites (map01060)
Biosynthesis of phenylpropanoids (map01061)
Biosynthesis of terpenoids and steroids (map01062)
Biosynthesis of alkaloids derived from shikimate pathway (map01063)
Biosynthesis of alkaloids derived from ornithine, lysine and nicotinic acid (map01064)
Biosynthesis of alkaloids derived from histidine and purine (map01065)
Biosynthesis of alkaloids derived from terpenoid and polyketide (map01066)
Biosynthesis of plant hormones (map01070)
Metabolic pathways (map01100)
Biosynthesis of secondary metabolites (map01110)
Microbial metabolism in diverse environments (map01120)
Carbon metabolism (map01200)
Biosynthesis of amino acids (map01230)
Biosynthesis of cofactors (map01240)
Diabetic cardiomyopathy (map05415)

Modules
Glycolysis (Embden-Meyerhof pathway), glucose => pyruvate (M00001)
Glycolysis, core module involving three-carbon compounds (M00002)
Gluconeogenesis, oxaloacetate => fructose-6P (M00003)
Pentose phosphate pathway (Pentose phosphate cycle) (M00004)
Pentose phosphate pathway, non-oxidative phase, fructose-6P => ribose-5P (M00007)
Entner-Doudoroff pathway, glucose-6P => glyceraldehyde-3P + pyruvate (M00008)
D-Glucuronate degradation, D-glucuronate => pyruvate + D-glyceraldehyde-3P (M00061)
C5 isoprenoid biosynthesis, non-mevalonate pathway (M00096)
Reductive pentose phosphate cycle (Calvin cycle) (M00165)
Semi-phosphorylative Entner-Doudoroff pathway, gluconate => glycerate-3P (M00308)
Formaldehyde assimilation, ribulose monophosphate pathway (M00345)
Galactonate degradation, De Ley-Doudoroff pathway, galactonate => glycerate-3P (M00552)
D-Galacturonate degradation (bacteria), D-galacturonate => pyruvate + D-glyceraldehyde-3P (M00631)
Semi-phosphorylative Entner-Doudoroff pathway, gluconate/galactonate => glycerate-3P (M00633)
Clavaminate biosynthesis, arginine + glyceraldehyde-3P => clavaminate (M00674)
Pyridoxal phosphate biosynthesis, R5P + glyceraldehyde-3P + glutamine => pyridoxal-P (M00916)
Methanofuran biosynthesis (M00935)

Cross-references
CAS: 591-57-1
PubChem: 3418
ChEBI: 29052
KNApSAcK: C00007564
PDB-CCD: G3H[PDBj]
NIKKAJI: J228.059K
